MNXR121595: reaction in the MetaNetX namespace

Reaction: UDP-aravonose (MNXM1100621) + H(+) (MNXM1) + ADP (MNXM40333) + phosphate (MNXM9) = 2-oxoglutarate (MNXM1368744) + UDP-4-amino-4-deoxy-beta-L-arabinose (MNXM1786) + ATP (MNXM3)
Mass and charge balanced.
EC numbers: 6.3.2.M1

The same reaction in each source database:
- MetaCyc RXN-18324: ATP + UDP-4-amino-4-deoxy-beta-L-arabinopyranose + 2-oxoglutarate => UDP-aravonose + ADP + phosphate + H+
- Rhea 82779: UDP-4-amino-4-deoxy-beta-L-arabinose + 2-oxoglutarate + ATP = UDP-aravonose + ADP + phosphate + H(+)
- ModelSEED rxn42429: ATP + 2-Oxoglutarate + UDP-L-Ara4N = ADP + Phosphate + H+ + UDP-aravonose
